One subsystem of iEKO11_1354, a genome-scale metabolic model of Escherichia coli KO11FL: 56 reactions and 43 genes.

1. Core oligosaccharide lipid A transport via ABC system (periplasm)
   ATP [cytosol] + Core oligosaccharide lipid A [cytosol] + H2O [cytosol] => ADP [cytosol] + Core oligosaccharide lipid A [periplasm] + H+ [cytosol] + Phosphate [cytosol]
   Genes: EKO11_2916
   MetaNetX MNXR96844

2. Lipid A core kinase (periplasm)
   Core oligosaccharide lipid A + Undecaprenyl diphosphate => Core oligosaccharide lipid A diphosphate + Undecaprenyl phosphate  (periplasm)
   Genes: EKO11_1579
   MetaNetX MNXR96842

3. Core oligosaccharide lipid A diphosphate transport via ABC system (periplasm to extracellular)
   ATP [cytosol] + Core oligosaccharide lipid A diphosphate [periplasm] + H2O [cytosol] => ADP [cytosol] + Core oligosaccharide lipid A diphosphate [extracellular space] + H+ [cytosol] + Phosphate [cytosol]
   Genes: EKO11_0518 and EKO11_0517 and EKO11_0519 and EKO11_4052 and EKO11_4051
   MetaNetX MNXR96843

4. Undecaprenyl phosphate transport (cytoplasm to periplasm)
   Undecaprenyl phosphate [periplasm] => Undecaprenyl phosphate [cytosol]
   MetaNetX MNXR105045

5. Undecaprenyl phosphate-L-Ara4FN transferase
   Undecaprenyl phosphate + Uridine 5''-diphospho-{beta}-4-deoxy-4-formamido-L-arabinose => Undecaprenyl phosphate-4-amino-4-formyl-L-arabinose + UDP  (cytosol)
   Genes: EKO11_1510
   MetaNetX MNXR105133

6. Undecaprenyl phosphate-L-Ara4FN formylase
   H2O + Undecaprenyl phosphate-4-amino-4-formyl-L-arabinose => Formate + Undecaprenyl phosphate-4-amino-4-deoxy-L-arabinose  (cytosol)
   Genes: EKO11_1508
   MetaNetX MNXR105132

7. Transport (cytoplasm to periplasm)
   Undecaprenyl phosphate-4-amino-4-deoxy-L-arabinose [cytosol] => Undecaprenyl phosphate-4-amino-4-deoxy-L-arabinose [periplasm]
   Genes: EKO11_1506 and EKO11_1505
   MetaNetX MNXR105114

8. 4-amino-4-deoxy-L-arabinotransferase (LPS lipid A modification, periplasmic face of membrane))
   Core oligosaccharide lipid A + Undecaprenyl phosphate-4-amino-4-deoxy-L-arabinose => 4-Amino-4-deoxy-L-arabinose modified core oligosaccharide lipid A + Undecaprenyl phosphate  (periplasm)
   Genes: EKO11_1507
   MetaNetX MNXR100954

9. Arabinose modified core oligosaccharide lipid A transport via ABC system (periplasm to extracellular)
   4-Amino-4-deoxy-L-arabinose modified core oligosaccharide lipid A [periplasm] + ATP [cytosol] + H2O [cytosol] => 4-Amino-4-deoxy-L-arabinose modified core oligosaccharide lipid A [extracellular space] + ADP [cytosol] + H+ [cytosol] + Phosphate [cytosol]
   Genes: EKO11_0518 and EKO11_0517 and EKO11_0519 and EKO11_4052 and EKO11_4051
   MetaNetX MNXR95378

10. Core oligosaccharide lipid A transport via ABC system (periplasm to extracellular)
   ATP [cytosol] + Core oligosaccharide lipid A [periplasm] + H2O [cytosol] => ADP [cytosol] + Core oligosaccharide lipid A [extracellular space] + H+ [cytosol] + Phosphate [cytosol]
   Genes: EKO11_0518 and EKO11_0517 and EKO11_0519 and EKO11_4052 and EKO11_4051
   MetaNetX MNXR96845

11. Core oligosaccharide lipid A:hexadecanoate transferase (n-C16:0) (extracellular membrane)
   Core oligosaccharide lipid A + H+ + Hexadecanoate (n-C16:0) => H2O + Hepta-acylated core oligosaccharide lipid A (E. coli)  (extracellular space)
   Genes: EKO11_3243
   MetaNetX MNXR101078

12. Enterobacterial common antigen (x4) core oligosaccharide lipid A transport via ABC system (periplasm to extracellular)
   ATP [cytosol] + (enterobacterial common antigen)x4 core oligosaccharide lipid A [periplasm] + H2O [cytosol] => ADP [cytosol] + (enterobacterial common antigen)x4 core oligosaccharide lipid A [extracellular space] + H+ [cytosol] + Phosphate [cytosol]
   Genes: EKO11_0518 and EKO11_0517 and EKO11_0519 and EKO11_4052 and EKO11_4051
   MetaNetX MNXR97871

13. Enterobacterial common antigen transferase (flippase, cytoplasm to periplasm)
   Undecaprenyl-diphospho N-acetylglucosamine-N-acetylmannosaminuronate-N-acetamido-4,6-dideoxy-D-galactose [cytosol] => Undecaprenyl-diphospho N-acetylglucosamine-N-acetylmannosaminuronate-N-acetamido-4,6-dideoxy-D-galactose [periplasm]
   Genes: EKO11_4564
   MetaNetX MNXR97878

14. Enterobacterial common antigen polymerase (periplasm)
   2 Undecaprenyl-diphospho N-acetylglucosamine-N-acetylmannosaminuronate-N-acetamido-4,6-dideoxy-D-galactose => (enterobacterial common antigen)x2 undecaprenyl-diphosphate + H+ + Undecaprenyl diphosphate  (periplasm)
   Genes: EKO11_4562 and EKO11_4571
   MetaNetX MNXR97874

15. Enterobacterial common antigen polymerase (periplasm)
   (enterobacterial common antigen)x2 undecaprenyl-diphosphate + Undecaprenyl-diphospho N-acetylglucosamine-N-acetylmannosaminuronate-N-acetamido-4,6-dideoxy-D-galactose => (enterobacterial common antigen)x3 undecaprenyl-diphosphate + H+ + Undecaprenyl diphosphate  (periplasm)
   Genes: EKO11_4562 and EKO11_4571
   MetaNetX MNXR142826

16. Enterobacterial common antigen polymerase (periplasm)
   (enterobacterial common antigen)x3 undecaprenyl-diphosphate + Undecaprenyl-diphospho N-acetylglucosamine-N-acetylmannosaminuronate-N-acetamido-4,6-dideoxy-D-galactose => (enterobacterial common antigen)x4 undecaprenyl-diphosphate + H+ + Undecaprenyl diphosphate  (periplasm)
   Genes: EKO11_4562 and EKO11_4571
   MetaNetX MNXR142827

17. Glucosyltransferase I (LPS core synthesis)
   Inner core oligosaccharide lipid A (E coli) + UDPglucose => Glucosyl-inner core oligosaccharide lipid A + H+ + UDP  (cytosol)
   Genes: EKO11_0092
   MetaNetX MNXR143137

18. KDO(2)-lipid IV A transport via ABC system (periplasm to extracellular)
   ATP [cytosol] + H2O [cytosol] + KDO(2)-lipid IV(A) [periplasm] => ADP [cytosol] + H+ [cytosol] + KDO(2)-lipid IV(A) [extracellular space] + Phosphate [cytosol]
   Genes: EKO11_0518 and EKO11_0517 and EKO11_0519 and EKO11_4052 and EKO11_4051
   MetaNetX MNXR100900

19. 3-deoxy -D-manno-octulosonic -acid 8-phosphate synthase, EC 2.5.1.55
   D-Arabinose 5-phosphate + H2O + Phosphoenolpyruvate => 3-Deoxy-D-manno-octulosonate 8-phosphate + Phosphate  (cytosol)
   Genes: EKO11_2639
   Rhea 14054, 14053; KEGG R03254; MetaNetX MNXR141202

20. 3-deoxy-manno-octulosonate-8-phosphatase, EC 3.1.3.45
   H2O + 3-Deoxy-D-manno-octulosonate 8-phosphate => 3-Deoxy-D-manno-2-octulosonate + Phosphate  (cytosol)
   Genes: EKO11_0520
   Rhea 11501, 11503; MetaNetX MNXR141191

21. 3-deoxy-manno-octulosonate cytidylyltransferase, EC 2.7.7.38
   CTP + 3-Deoxy-D-manno-2-octulosonate => CMP-3-deoxy-D-manno-octulosonate + Diphosphate  (cytosol)
   Genes: EKO11_2912
   Rhea 23449, 23448; MetaNetX MNXR100932

22. 3-deoxy-D-manno-octulosonic acid transferase, EC 2.4.99.12
   CMP-3-deoxy-D-manno-octulosonate + 2,3,2'3'-Tetrakis(beta-hydroxymyristoyl)-D-glucosaminyl-1,6-beta-D-glucosamine 1,4'-bisphosphate => CMP + H+ + KDO-lipid IV(A)  (cytosol)
   Genes: EKO11_0090
   Rhea 28067, 28068; KEGG R04658; MetaNetX MNXR101683

23. 3-deoxy-D-manno-octulosonic acid transferase, EC 2.4.99.13
   CMP-3-deoxy-D-manno-octulosonate + KDO-lipid IV(A) => CMP + H+ + KDO(2)-lipid IV(A)  (cytosol)
   Genes: EKO11_0090
   Rhea 28063, 28062; KEGG R05074, R06285; MetaNetX MNXR101684

24. Endotoxin Synthesis (lauroyl transferase), EC 2.3.1.241
   Dodecanoyl-ACP (n-C12:0ACP) + KDO(2)-lipid IV(A) => Acyl carrier protein + KDO(2)-lipid IV(A) with laurate  (cytosol)
   Genes: EKO11_2779
   MetaNetX MNXR97899

25. UDP-N-acetylglucosamine acyltransferase, EC 2.3.1.129
   (R)-3-Hydroxytetradecanoyl-[acyl-carrier protein] + UDP-N-acetyl-D-glucosamine <=> Acyl carrier protein + UDP-3-O-(3-hydroxytetradecanoyl)-N-acetylglucosamine  (cytosol)
   Genes: acpP and EKO11_3737
   KEGG R04567; MetaNetX MNXR105028

26. UDP-3-O-acetylglucosamine deacetylase, EC 3.5.1.108
   H2O + UDP-3-O-(3-hydroxytetradecanoyl)-N-acetylglucosamine => Acetate + UDP-3-O-(3-hydroxytetradecanoyl)-D-glucosamine  (cytosol)
   Genes: EKO11_3818
   Rhea 25212, 25209; KEGG R04587; MetaNetX MNXR105110

27. UDP-3-O-(3-hydroxymyristoyl)glucosamine acyltransferase, EC 2.3.1.191
   (R)-3-Hydroxytetradecanoyl-[acyl-carrier protein] + UDP-3-O-(3-hydroxytetradecanoyl)-D-glucosamine => Acyl carrier protein + H+ + UDP-2,3-bis(3-hydroxytetradecanoyl)glucosamine  (cytosol)
   Genes: EKO11_3739
   KEGG R04550; MetaNetX MNXR105007

28. Lipid A disaccaride synthase, EC 2.4.1.182
   2,3-Bis(3-hydroxytetradecanoyl)-beta-D-glucosaminyl 1-phosphate + UDP-2,3-bis(3-hydroxytetradecanoyl)glucosamine => H+ + Lipid A Disaccharide + UDP  (cytosol)
   Genes: EKO11_3736
   Rhea 22668, 22669; KEGG R04606; MetaNetX MNXR101119

29. Tetraacyldisaccharide 4'kinase, EC 2.7.1.130
   ATP + Lipid A Disaccharide => ADP + H+ + 2,3,2'3'-Tetrakis(beta-hydroxymyristoyl)-D-glucosaminyl-1,6-beta-D-glucosamine 1,4'-bisphosphate  (cytosol)
   Genes: EKO11_2915
   Rhea 20702, 20701; KEGG R04657; MetaNetX MNXR104762

30. UDP-sugar hydrolase, EC 3.6.1.54
   H2O + UDP-2,3-bis(3-hydroxytetradecanoyl)glucosamine => 2 H+ + 2,3-Bis(3-hydroxytetradecanoyl)-beta-D-glucosaminyl 1-phosphate + UMP  (cytosol)
   Genes: EKO11_3323
   Rhea 25216, 25215; KEGG R04549; MetaNetX MNXR105170

31. Endotoxin Synthesis (myristoyl transferase), EC 2.3.1.243
   KDO(2)-lipid IV(A) with laurate + Myristoyl-ACP (n-C14:0ACP) => Acyl carrier protein + KDO(2)-lipid (A)  (cytosol)
   Genes: EKO11_1914
   MetaNetX MNXR97901

32. Heptosyltransferase I (LPS core synthesis), EC 2.4
   ADP-L-glycero-D-manno-heptose + KDO(2)-lipid (A) => ADP + H+ + Heptosyl-kdo2-lipidA  (cytosol)
   Genes: EKO11_0100
   Rhea 28404, 28405; MetaNetX MNXR100602

33. Heptosyltransferase II (LPS core synthesis), EC 2
   ADP-L-glycero-D-manno-heptose + Heptosyl-kdo2-lipidA => ADP + H+ + Heptosyl-heptosyl-kdo2-lipidA  (cytosol)
   Genes: EKO11_0101
   Rhea 28539, 28540; MetaNetX MNXR100604

34. LPS heptose kinase I (LPS core synthesis)
   ATP + Heptosyl-heptosyl-kdo2-lipidA => ADP + H+ + Phospho-heptosyl-heptosyl-kdo2-lipidA  (cytosol)
   Genes: EKO11_0093
   MetaNetX MNXR138511

35. Heptosyltransferase III (LPS core synthesis)
   ADP-L-glycero-D-manno-heptose + Phospho-heptosyl-heptosyl-kdo2-lipidA => ADP + H+ + Heptosyl-phospho-heptosyl-heptosyl-kdo2-lipidA  (cytosol)
   Genes: EKO11_0091
   MetaNetX MNXR100606

36. Lipid A transport via ABC system (periplasm)
   ATP [cytosol] + H2O [cytosol] + KDO(2)-lipid (A) [cytosol] => ADP [cytosol] + H+ [cytosol] + KDO(2)-lipid (A) [periplasm] + Phosphate [cytosol]
   Genes: EKO11_2916
   Rhea 35251, 35254; MetaNetX MNXR101082

37. Lipid A transport via ABC system (periplasm to extracellular)
   ATP [cytosol] + H2O [cytosol] + KDO(2)-lipid (A) [periplasm] => ADP [cytosol] + H+ [cytosol] + KDO(2)-lipid (A) [extracellular space] + Phosphate [cytosol]
   Genes: EKO11_0518 and EKO11_0517 and EKO11_0519 and EKO11_4052 and EKO11_4051
   MetaNetX MNXR101083

38. Lipid A:hexadecanoate transferase (n-C16:0) (extracellular membrane)
   H+ + Hexadecanoate (n-C16:0) + KDO(2)-lipid (A) => H2O + Hepta-acylated KDO(2)-lipid (A)  (extracellular space)
   Genes: EKO11_3243
   MetaNetX MNXR101079

39. Phosphoethanolamine transferase (c-C16:1)
   KDO(2)-lipid (A) + Phosphatidylethanolamine (dihexadec-9enoyl, n-C16:1) => 1,2-Diacyl-sn-glycerol (dihexadec-9-enoyl, n-C16:1) + Phosphoethanolamine KDO(2)-lipid (A)  (periplasm)
   Genes: EKO11_0187
   MetaNetX MNXR102499

40. Phosphoethanolamine lipid A transport via ABC system (periplasm to extracellular)
   ATP [cytosol] + Phosphoethanolamine KDO(2)-lipid (A) [periplasm] + H2O [cytosol] => ADP [cytosol] + Phosphoethanolamine KDO(2)-lipid (A) [extracellular space] + H+ [cytosol] + Phosphate [cytosol]
   Genes: EKO11_0518 and EKO11_0517 and EKO11_0519 and EKO11_4052 and EKO11_4051
   MetaNetX MNXR97922

41. Phosphoethanolamine transferase (c-C16:1)
   KDO(2)-lipid (A) + Phosphatidylethanolamine (dioctadec-11-enoyl, n-C18:1) => 1,2-Diacyl-sn-glycerol (dioctadec-11-enoyl, n-C18:1) + Phosphoethanolamine KDO(2)-lipid (A)  (periplasm)
   Genes: EKO11_0187
   MetaNetX MNXR102500

42. Endotoxin Synthesis (palmitoleoyl ACP)
   Cis-hexadec-9-enoyl-[acyl-carrier protein] (n-C16:1) + KDO(2)-lipid IV(A) => Acyl carrier protein + KDO(2)-lipid IV(A) with palmitoleoyl  (cytosol)
   Genes: EKO11_1340
   MetaNetX MNXR97903

43. Endotoxin Synthesis (myristoyl transferase)
   KDO(2)-lipid IV(A) with palmitoleoyl + Myristoyl-ACP (n-C14:0ACP) => Acyl carrier protein + Cold adapted KDO(2)-lipid (A)  (cytosol)
   Genes: EKO11_1914
   MetaNetX MNXR97904

44. Lipid (cold) A transport via ABC system (periplasm)
   ATP [cytosol] + H2O [cytosol] + Cold adapted KDO(2)-lipid (A) [cytosol] => ADP [cytosol] + H+ [cytosol] + Cold adapted KDO(2)-lipid (A) [periplasm] + Phosphate [cytosol]
   Genes: EKO11_2916
   MetaNetX MNXR101077

45. Cold lipid A transport via ABC system (periplasm to extracellular)
   ATP [cytosol] + H2O [cytosol] + Cold adapted KDO(2)-lipid (A) [periplasm] => ADP [cytosol] + H+ [cytosol] + Cold adapted KDO(2)-lipid (A) [extracellular space] + Phosphate [cytosol]
   Genes: EKO11_0518 and EKO11_0517 and EKO11_0519 and EKO11_4052 and EKO11_4051
   MetaNetX MNXR96766

46. O16 antigen (x4) core oligosaccharide lipid A transport via ABC system (periplasm to extracellular)
   ATP [cytosol] + H2O [cytosol] + (O16 antigen)x4 core oligosaccharide lipid A [periplasm] => ADP [cytosol] + H+ [cytosol] + (O16 antigen)x4 core oligosaccharide lipid A [extracellular space] + Phosphate [cytosol]
   Genes: EKO11_0518 and EKO11_0517 and EKO11_0519 and EKO11_4052 and EKO11_4051
   MetaNetX MNXR102075

47. Rhamanosyl-N-acetylglucosamyl-undecaprenyl diphosphate O-acetyltransferase (LPS O16 antigen biosynthesis)
   Acetyl-CoA + Rhamanosyl-N-acetylglucosamyl-undecaprenyl diphosphate => O-acetyl-rhamanosyl-N-acetylglucosamyl-undecaprenyl diphosphate + CoA  (cytosol)
   Genes: wbbJ
   MetaNetX MNXR102081

48. Glucosyltransferase II (LPS O16 antigen biosynthesis)
   Galactofuranosyl-glucosyl-O-acetyl-rhamanosyl-N-acetylglucosamyl-undecaprenyl diphosphate + UDPglucose => H+ + O16 antigen undecaprenyl diphosphate + UDP  (cytosol)
   MetaNetX MNXR143259

49. Sedoheptulose 7-phosphate isomerase, EC 5.3.1.28
   Sedoheptulose 7-phosphate => D-Glycero-D-manno-heptose 7-phosphate  (cytosol)
   Genes: EKO11_3679
   KEGG R05645, R09768; MetaNetX MNXR139387

50. D-glycero-D-manno-heptose 7-phosphate kinase
   ATP + D-Glycero-D-manno-heptose 7-phosphate => ADP + D-Glycero-D-manno-heptose 1,7-bisphosphate + H+  (cytosol)
   Genes: EKO11_0666
   MetaNetX MNXR143147

51. D-glycero-D-manno-heptose 1,7-bisphosphate phosphatase
   D-Glycero-D-manno-heptose 1,7-bisphosphate + H2O => D-Glycero-D-manno-heptose 1-phosphate + Phosphate  (cytosol)
   Genes: EKO11_3717
   MetaNetX MNXR100380

52. D-glycero-D-manno-hepose 1-phosphate adenyltransferase, EC 2.7.7.70
   ATP + D-Glycero-D-manno-heptose 1-phosphate + H+ => ADP-D-glycero-D-manno-heptose + Diphosphate  (cytosol)
   Genes: EKO11_0666
   Rhea 27468, 27466; KEGG R05644; MetaNetX MNXR100378

53. ADP-D-glycero-D-manno-heptose epimerase, EC 5.1.3.20
   ADP-D-glycero-D-manno-heptose => ADP-L-glycero-D-manno-heptose  (cytosol)
   Genes: EKO11_0102
   Rhea 17579, 17578; KEGG R05176; MetaNetX MNXR95551

54. UDP-glucuronate C-4'' decarboxylase, EC 1.1.1.305
   NAD+ + UDP-D-glucuronate => CO2 + NADH + UDP-4-keto-pyranose  (cytosol)
   Genes: EKO11_1509
   Rhea 24703, 24705; KEGG R07658; MetaNetX MNXR105064

55. UDP-4''-ketopentose:UDP-4-amino-4-deoxy-L-arabinose aminotransferase, EC 2.6.1.87
   L-Glutamate + UDP-4-keto-pyranose <=> 2-Oxoglutarate + Uridine 5''-diphospho-{beta}-4-deoxy-4-amino-L-arabinose  (cytosol)
   Genes: EKO11_1511
   Rhea 24712, 24710; KEGG R07659; MetaNetX MNXR105074

56. UDP-L-Ara4N formyltransferase, EC 2.1.2.13
   10-Formyltetrahydrofolate + Uridine 5''-diphospho-{beta}-4-deoxy-4-amino-L-arabinose => H+ + 5,6,7,8-Tetrahydrofolate + Uridine 5''-diphospho-{beta}-4-deoxy-4-formamido-L-arabinose  (cytosol)
   Genes: EKO11_1509
   Rhea 24708, 24706; KEGG R07660; MetaNetX MNXR105113

Genes: EKO11_0518, EKO11_0517, EKO11_0519, EKO11_4052, EKO11_4051, EKO11_0102, EKO11_1579, EKO11_2916, EKO11_4562, EKO11_4571, EKO11_4564, EKO11_2779, EKO11_1914, EKO11_1340, EKO11_0092, EKO11_0666, EKO11_3717, EKO11_0093, EKO11_0100, EKO11_0101, EKO11_0091, EKO11_2912, EKO11_0520, EKO11_2639, EKO11_1507, EKO11_0090, EKO11_3243, EKO11_3736, wbbJ, EKO11_0187, EKO11_3679, EKO11_2915, EKO11_1509, EKO11_1511, EKO11_3818, EKO11_3739, EKO11_1506, EKO11_1505, EKO11_1508, EKO11_1510, acpP, EKO11_3737, EKO11_3323

Subsystem: Lipopolysaccharide Biosynthesis / Recycling